Caption: Schematic diagram showing clathrin mediated endocytosis of KSHV in HFF cells []. (1) KSHV glycoproteins bind and interact with heparan sulfate, α3β1, αVβ3 and αVβ5 integrins followed by their interaction with EphA2. The association of EphA2 with integrins leads to the formation of an active signaling complex among integrins, c-Cbl and myosin with simultaneous induction of FAK, Src, and PI3-K; (2) Activated c-Cbl polyubiquitinates EphA2 and recruits the accessory proteins Eps15 and adaptor protein AP-2 to mediate the endocytosis of the virus; (3) This is followed by the activation, recruitment and assembly of clathrin for the formation of clathrin coated pits; (4 and 5) The activated signaling platforms and the associated molecules leads to the internalization of KSHV into clathrin coated vesicles and dynamin dependent release of the vesicles; (6) The internalized vesicles also recruit Rab5 and transports KSHV to a productive infectious pathway and gene expression.
Paper: Interaction of KSHV with Host Cell Surface Receptors and Cell Entry. Mohanan Valiya Veettil, et al. Viruses. 2014 Oct;6(10):4024-4046. PMC4213576, F2
Pathway figure: Schematic diagram showing clathrin mediated endocytosis of KSHV in HFF cells
